Protein: Tal1 (T cell acute lymphocytic leukemia 1)
Species: Mus musculus
Database: PhosphoSitePlus regulatory sites
Protein type: DNA-binding; Oncoprotein; Transcription factor
UniProt: P22091

Modified sites with a known effect (3):
- S172 phosphorylation: NRVKRRPsPYEMEIS | function: molecular association, regulation | other binding: DNA (disrupted) | PMID 9111058
- K221 acetylation: IPTHPPDkKLSKNEI | domain HLH | function: molecular association, regulation | process: cell differentiation, induced; transcription, induced | protein binding: SIN3A (disrupted) | other binding: DNA (induced) | PMID 11118214
- K222 acetylation: PTHPPDKkLSKNEIL | domain HLH | function: molecular association, regulation | process: cell differentiation, induced; transcription, induced | protein binding: SIN3A (disrupted) | other binding: DNA (induced) | PMID 11118214
